Curated chemical-gene interactions, Comparative Toxicogenomics Database
Organism: organism not stated

Interactions in context:
- the compound binds to and results in increased activity of HTR2B protein (PMID 17202450)

Compound: Methysergide (MeSH D008784)
